LPS and cytokines inhibit rat cardiomyocyte contractility in vitro
LPS and cytokines inhibit rat cardiomyocyte contractility in vitro. Ion A. Hobai, et al. J Surg Res. ;193(2):888-901. PMC4268427, F9

SIC is generally thought to be initiated by the activation of the cardiomyocytes receptors for LPS (Toll-like receptor, TLR) and cytokines, such as TNF (TNF-R), IL-1 (IL-1R) and IL-6 (IL-6R), among others. At the other end of the chain of events, the decrease in cardiac contractile force is known to be largely due to the dysregulation of intracellular Ca2+ handling (). This includes the dysfunction of LTCC (, ), SERCA (, ), SR ryanodine receptors, that together conspire to decrease CaSR and ΔCai. Added to the decrease in ΔCai, myofilament dysfunction (, ) contributes to the decrease in cardiac contractile force. In contrast, inhibition of the Na+/Ca2+ exchange (, ) may play a partially compensatory role, by increasing CaSR and ΔCai () in SIC.Little is known however, about the signaling pathways that mediate Ca2+ handling dysregulation. A number of specific pathways have been incriminated, such as activation of the nitric oxide (NO) pathway (), radical oxygen (ROS) and nitrogen (RONS) stress (), increased () or decreased () cAMP-dependent phosphorylation, NO-induced activation of cGMP synthesis (), changes in protein expression (, ), etc. However, little specific information currently exists. We know that SERCA inhibition may be due to RONS () and/or a decrease in PLB phosphorylation (), and that myofilament desensitization is due to cAMP-dependent hyperphosphorylation of troponin I (). Apart from this fragmentary information, practically nothing is know about what causes LTCC and RyR dysfunction, as well as Na+/Ca2+ exchange inhibition.The novel in vitro model described here would greatly aid in elucidating these remaining aspects of SIC patho-physiology, as well the screening and development of effective drugs.
